# Acorus gramineus rhizome (Non-JPS)
KEGG drug D09151
Also called: Acori graminei rhizoma

Properties:
- Source: Acorus gramineus, Acorus tatarinowii
- Component: beta-Asarone, Asarone, Organic acid, Methyleugenol, Sesquiterpenes, Eugenol, n-Heptylic acid, Asarylaldehyde, Parasarone, Calameone, Calamene, Calamone, Acorone, Acoroxide

Efficacy:
- Analgesic, Sedative, Stomachic

Classification:
- Risk category of Japanese OTC drugs > Second-class OTC drugs > Crude drugs > Acorus calamus root
- Risk category of Japanese OTC drugs > Second-class OTC drugs > Crude drugs > Sweetflag rhizome
- Risk category of Japanese OTC drugs > Third-class OTC drugs > Crude drugs > Acorus calamus root
- Risk category of Japanese OTC drugs > Third-class OTC drugs > Crude drugs > Sweetflag rhizome
- Traditional Chinese Medicine in Japan > Crude drugs > Drugs for Qi > Drugs for regulating Qi
- Traditional Chinese Medicine in Japan > Crude drugs > Other drugs > Drugs for resuscitation
- Crude drugs > Monocot plants > Acoraceae (sweet flag family)
- Drugs listed in the Japanese Pharmacopoeia > Crude drugs (non-JPS)

Comment:
- Acoraceae (sweet flag family) Acorus gramineus, Acorus tatarinowii rhizome; Standards for non-pharmacopoeial crude drugs

Cross-references:
- PubChem: 96025831
